Pathway figure: Cross-regulation of intracellular membrane-associated proteins and microRNAs in B cell differentiation
Paper: Regulation of B Cell Differentiation by Intracellular Membrane-Associated Proteins and microRNAs: Role in the Antibody Response. Zheng Lou, et al. Front Immunol. 2015;6:537. PMC4620719, F2
Possible Homo sapiens genes, matched automatically to the figure's text: MIR93, MIR9-3, ATG16L1, ATG5, ATG12
Possible Mus musculus genes, matched automatically to the figure's text: Rab7, Mir93, Mir9-3, Atg16l1, Atg5, Atg12

Caption: Cross-regulation of intracellular membrane-associated proteins and microRNAs in B cell differentiation. (a) Regulation of multiple intracellular membrane-associated proteins as well as AID (critical for CSR/SHM) and Blimp-1 (driving plasma cell differentiation) by a single microRNA. For example, miR-30a regulates Atg5, Beclin 1 and Atg12 in autophagy and Blimp-1, miR-30c regulates Rab7 (in the endosome pathway) and AID, as well, miR-93 and miR-181b regulate AID as well as Atg16L1 and Atg5, respectively. (b) Regulation of one intracellular membrane-associated protein by several microRNAs. For example, Rab7 is regulated by both miR-30c and miR-302b, and Atg12 is regulated by both miR-30a and miR-23b. (c) Regulation of microRNA activities by endosomes and autophagosomes. Endosomes provide a structure to support the assembly of RISC in microRNA-mediated gene silencing. Autophagosomes promote degradation of Dicer and Ago, thereby downregulating microRNA biogenesis and functions, respectively.
